EC 3.6.1.55: 8-oxo-dGTP diphosphatase (BRENDA)
Reaction: 8-oxo-dGTP + H2O = 8-oxo-dGMP + diphosphate
Class: Hydrolases > Acting on acid anhydrides > In phosphorus-containing anhydrides
Synonyms: 7,8-dihydro-8-oxo-dGTP pyrophosphohydrolase, 8-oxo-dGTP diphosphatase, AK369000, CiMutT, MTH1, MuT, MutT, MutT homologue 1, Nudix hydrolase, NUDT1, Nudx12
BRENDA pathways: NAD metabolism; purine metabolism; pyrimidine metabolism
KEGG pathways: Purine metabolism; Pyrimidine metabolism; Thiamine metabolism
MetaCyc pathways: 8-oxo-(d)GTP detoxification I; 8-oxo-(d)GTP detoxification II; dZTP biosynthesis; pyrimidine deoxyribonucleotides biosynthesis from CTP; pyrimidine deoxyribonucleotides dephosphorylation

Protein in Escherichia coli: studied in [Saraswat 2002, Ito 2005, Fujikawa 1999, Sakai 2002, Higuchi 2011, Setoyama 2010, Maki 1992, Ishibashi 2005, Taddei 1997]; mutT (P08337) [Nakamura 2010, Hamm 2016]
Natural substrates and products in Escherichia coli: 8-oxo-dGTP + H2O -> 8-oxo-dGMP + diphosphate [Saraswat 2002, Fujikawa 1999, Higuchi 2011]; 8-oxo-dGDP + H2O -> 8-oxo-dGMP + phosphate [Ito 2005]; 8-oxo-dGTP + H2O -> 8-oxo-dGMP + diphosphate (8-oxoguanine (8-oxo-7,8-dihydroguanine) is produced in nucleic acids as well as in nucleotide pools of cells, by reactive oxygen species normally formed during cellular metabolic processes. MutT protein of Escherichia coli specifically degrades 8-oxoGua-containing deoxyribo- and ribonucleoside triphosphates to corresponding nucleoside monophosphates, thereby preventing misincorporation of 8-oxoguanine into DNA and RNA, which would cause mutation and phenotypic suppression, respectively) [Ito 2005]; 8-oxo-GDP + H2O -> 8-oxo-GMP + phosphate [Ito 2005]; 8-oxo-dGTP + H2O -> 8-oxo-dGMP + diphosphate (8-oxo-dGTP i.e. 8-oxo-7,8-dihydro-2'-deoxyguanosine 5'-triphosphate) [Sakai 2002]; 8-oxo-dGTP + H2O -> 8-oxo-dGMP + diphosphate (the activity of MutT can prevent the misincorporation of 8-oxoguanine opposite adenine in DNA) [Nakamura 2010]; 8-oxo-dGTP + H2O -> 8-oxo-dGMP + diphosphate (MutT molecules are needed for keeping the spontaneous mutation frequency at the normal level. The MutT functions are not needed under anaerobic condition, yet the level of the MutT protein in cell is kept constant, probably for preparing for sudden changes of oxygen pressure) [Setoyama 2010]; 8-oxo-dGTP + H2O -> 8-oxo-dGMP + diphosphate (prevents replicational errors by degrading 8-oxo-dGTP, a potent mutagenic substrate for DNA synthesis. Elimination from the nucleotide pool of the oxidized form of guanine nucleotide is important for the high fidelity of DNA synthesis) [Maki 1992]; 8-oxo-GTP + H2O -> 8-oxo-GMP + diphosphate (the MutT protein eliminates 8-oxoGTP and prevents the occurrence of transcriptional errors, which are induced particularly in the aerobic state) [Ishibashi 2005]; 8-oxo-dGTP + H2O -> 8-oxo-dGMP + diphosphate (the MutT protein specifically hydrolyzes both 8-oxo-deoxyguanosine triphosphate (8-oxo-dGTP) and 8-oxo-guanosine triphosphate (8-oxo-GTP), which are otherwise incorporated in DNA and RNA opposite template A. This cleaning of the nucleotide pools decreases both DNA replication and transcription errors) [Taddei 1997]
Substrates and products in Escherichia coli: 8-oxo-dGTP + H2O -> 8-oxo-dGMP + diphosphate (the unusually high affinity of MutT for 8-oxo-nucleotides is due not only to interactions with the altered 8-oxo or 7-NH positions on guanine, but results primarily from diffuse structural changes which tighten the protein structure around the 8-oxo-nucleotide) [Saraswat 2002]; dGTP + H2O -> dGMP + diphosphate [Saraswat 2002, Ito 2005]; 8-oxo-dGTP + H2O -> 8-oxo-dGMP + diphosphate (the MutT protein has an ability to cleave the phosphoanhydride bond between the alpha and beta phosphate of 8-oxoguanine-containing nucleoside di- and triphosphates. 8-oxo-dGTP is hydrolysed with the highest efficiency) [Ito 2005]; 8-oxo-GTP + H2O -> 8-oxo-GMP + diphosphate [Ito 2005]; dGDP + H2O -> dGMP + phosphate [Ito 2005]; GDP + H2O -> GMP + phosphate [Ito 2005]; GTP + H2O -> GMP + diphosphate [Ito 2005]; no hydrolysis of 2-hydroxy-dATP and 8-oxo-dATP, (R)-8,5'-cyclo-dATP, other forms of oxidized dATP, 5-oxo-dCTP and 5-formyl-dUTP are not hydrolyzed by the MutT enzyme [Fujikawa 1999]; no hydrolysis of 2-hydroxy-dATP [Sakai 2002]; 8-oxo-dGTP + H2O -> 8-oxo-dGMP + diphosphate (MutT exhibits high substrate specificity for 8-oxoguanine nucleotides by the ligand-induced conformational change) [Nakamura 2010]; 8-oxo-dGTP + H2O -> 8-oxo-dGMP + diphosphate (experimental thermodynamic data of 8-oxo-dGMP and dGMP binding to MutT show largely different affinities, even though the difference of chemical structures of the two molecules is very small. Enthalpic and entropic components of the binding free energy suggest drastically different conformational responses of MutT for binding the two molecules. These different conformational responses appear to be the mechanism for the enhanced recognition/discrimination between the two molecules despite a small difference of the chemical structures. Transition between two minimum energy substrates, both existing in the native state of the protein, is involved in high-resolution molecular recognition) [Higuchi 2011]; 8-oxo-dGTP + H2O -> 8-oxo-dGMP + diphosphate [Setoyama 2010, Ishibashi 2005, Taddei 1997]; 8-oxo-dGTP + H2O -> 8-oxo-dGMP + diphosphate (specfic for the MutT protein hydrolyses other dNTPs and GTP with lower Vmax and extremely high Km-values) [Maki 1992]; 7-deaza-dGTP + H2O -> 7-deaza-dGMP + diphosphate [Hamm 2016]; 8-bromo-dGTP + H2O -> 8-bromo-dGMP + diphosphate (high activity) [Hamm 2016]; 8-bromo-dITP + H2O -> 8-bromo-dIMP + diphosphate (low activity) [Hamm 2016]
Substrates and products in Escherichia coli: 8-chloro-dGTP + H2O -> 8-choro-dGMP + diphosphate (high activity) [Hamm 2016]; 8-oxo-dGTP + H2O -> 8-oxo-dGMP + diphosphate (high activity) [Hamm 2016]; 8-oxo-dITP + H2O -> 8-oxo-dIMP + diphosphate (high activity) [Hamm 2016]; 8-thio-dGTP + H2O -> 8-thio-dGMP + diphosphate (highest activity) [Hamm 2016]; 8-thio-dITP + H2O -> 8-thio-dIMP + diphosphate (high activity) [Hamm 2016]; 9-deaza-dGTP + H2O -> 9-deaza-dGMP + diphosphate (high activity) [Hamm 2016]; dGTP + H2O -> dGMP + diphosphate (low activity) [Hamm 2016]; no activity with dITP [Hamm 2016]
Metals and ions in Escherichia coli: Mg2+ (activates) [Saraswat 2002]; Mn2+ (activates) [Saraswat 2002]
Inhibitors (-) in Escherichia coli: 8-oxo-dGMP (noncompetitive inhibitor of dGTP hydrolysis) [Saraswat 2002]; dGMP (noncompetitive inhibitor of dGTP hydrolysis) [Saraswat 2002]; diphosphate (linear uncompetitive inhibitor of dGTP hydrolysis) [Saraswat 2002]
Ki in Escherichia coli: 0.000049 mM for 8-oxo-dGMP (pH 7.5, 23°C, Mg2+-activated, Ki(slope)) [Saraswat 2002]; 0.000173 mM for 8-oxo-dGMP (pH 7.5, 23°C, Mn2+-activated, Ki(slope)) [Saraswat 2002]; 0.000593 mM for 8-oxo-dGMP (pH 7.5, 23°C, Mn2+-activated, Ki(intercept)) [Saraswat 2002]; 0.00162 mM for 8-oxo-dGMP (pH 7.5, 23°C, Mg2+-activated, Ki(intercept)) [Saraswat 2002]; 0.413 mM for diphosphate (pH 7.5, 23°C, Mn2+-activated, Ki(intercept)) [Saraswat 2002]; 1.74 mM for dGMP (pH 7.5, 23°C, Mg2+-activated, Ki(slope)) [Saraswat 2002]; 3.96 mM for dGMP (pH 7.5, 23°C, Mn2+-activated, Ki(slope)) [Saraswat 2002]; 4.57 mM for dGMP (pH 7.5, 23°C, Mn2+-activated, Ki(intercept)) [Saraswat 2002]; 4.95 mM for diphosphate (pH 7.5, 23°C, Mg2+-activated, Ki(intercept)) [Saraswat 2002]; 14.5 mM for dGMP (pH 7.5, 23°C, Mg2+-activated, Ki(intercept)) [Saraswat 2002]
KM in Escherichia coli: 0.000045 mM for 8-oxo-GDP (pH 8.0, 30°C) [Ito 2005]; 0.000058 mM for 8-oxo-dGDP (pH 8.0, 30°C) [Ito 2005]; 0.000081 mM for 8-oxo-dGTP (pH 8.0, 30°C) [Ito 2005]; 0.00026 mM for 8-oxo-GTP (pH 8.0, 30°C) [Ito 2005]; 0.17 mM for dGDP (pH 8.0, 30°C) [Ito 2005]; 0.35 mM for GDP (pH 8.0, 30°C) [Ito 2005]; 1 mM for GTP (pH 8.0, 30°C) [Ito 2005]; 1.1 mM for dGTP (pH 8.0, 30°C) [Ito 2005]; 0.48 mM for 8-oxo-dGTP (pH and temperature not specified in the publication) [Maki 1992]
Function in Escherichia coli: physiological function (MutT molecules are needed for keeping the spontaneous mutation frequency at the normal level. The MutT functions are not needed under anaerobic condition, yet the level of the MutT protein in cell is kept constant, probably for preparing for sudden changes of oxygen pressure) [Setoyama 2010]; physiological function (the enzyme prevents replicational errors by degrading 8-oxo-dGTP, a potent mutagenic substrate for DNA synthesis. Elimination from the nucleotide pool of the oxidized form of guanine nucleotide is important for the high fidelity of DNA synthesis) [Maki 1992]; malfunction (the increase in the production of erroneous proteins by oxidative damage is 28fold over the wild-type cells in Escherichia coli mutT deficient cells) [Ishibashi 2005]; physiological function (is produced in cells by reactive oxygen species normally formed during cellular metabolic processes. This oxidized base can pair with both adenine and cytosine, and thus the existence of this base in messenger RNA would cause translational errors. The MutT protein of Escherichia coli degrades 8-oxoGua-containing ribonucleoside di- and triphosphates to the monophosphate, thereby preventing the misincorporation of 8-oxoGua into RNA) [Ishibashi 2005]
Expression in Escherichia coli: MutT molecules are needed for keeping the spontaneous mutation frequency at the normal level. The MutT functions are not needed under anaerobic condition, yet the level of the MutT protein in cell is kept constant, probably for preparing for sudden changes of oxygen pressure [Setoyama 2010]
pH optimum in Escherichia coli: 7.5 (assay at) [Saraswat 2002, Fujikawa 1999]; 8 (assay at) [Ito 2005, Sakai 2002, Setoyama 2010]
Temperature optimum in Escherichia coli: 23 °C (assay at) [Saraswat 2002]; 30 °C (assay at) [Ito 2005, Fujikawa 1999, Sakai 2002]; 37 °C (assay at) [Setoyama 2010]
Crystal structure in Escherichia coli: the crystal structures of MutT in the apo and holo forms and in the binary and ternary forms complexed with the product 8-oxo-dGMP and 8-oxo-dGMP plus Mn2+, respectively, are determined [Nakamura 2010]
Cloning in Escherichia coli: MutT protein is produced as a His-tagged form in Escherichia coli M15 [Ito 2005]; expression in Escherichia coli [Nakamura 2010]
Names used in Escherichia coli: MutT [Saraswat 2002, Fujikawa 1999, Nakamura 2010, Higuchi 2011, Setoyama 2010, Maki 1992, Ishibashi 2005, Taddei 1997]; MuT [Ito 2005, Sakai 2002, Hamm 2016]

Protein in Homo sapiens: NUDT1 (P36639) [Takagi 2012]; studied in [Gao 2016, Yin 2016]
Natural substrates and products in Homo sapiens: 8-oxo-dGTP + H2O -> 8-oxo-dGMP + diphosphate [Gao 2016, Yin 2016]
Substrates and products in Homo sapiens: 8-oxo-dGTP + H2O -> 8-oxo-dGMP + diphosphate [Takagi 2012]; 8-oxo-GDP + H2O -> 8-oxo-GMP + phosphate [Takagi 2012]; the enzyme does not cleave 8-oxo-dGDP [Takagi 2012]
Metals and ions in Homo sapiens: Mg2+ (4 mM used in assay conditions) [Yin 2016]
Inhibitors (-) in Homo sapiens: N4-cyclopropyl-6-(2,3-dichlorophenyl)pyrimidine-2,4-diamine (i.e. TH588) [Gao 2016]; (S)-crizotinib [Yin 2016]; 2-hydroxy-dADP (inhibitory at low-micromolar concentrations) [Yin 2016]; 2-[2-[(6-methoxy-3-methyl-1H-pyrazolo[3,4-b]quinolin-4-yl)amino]ethoxy]ethanol (i.e. SCH51344) [Yin 2016]; 6-(2,3-dichlorophenyl)-N4-methylpyrimidine-2,4-diamine (i.e. TH287, strongest inhibitor) [Yin 2016]; 7-deaza-dGTP [Yin 2016]; 7-iodo-7-deaza-dGTP [Yin 2016]; 8-bromo-7-deaza-dGTP [Yin 2016]; 8-bromo-dGTP [Yin 2016]; 8-chloro-7-deaza-dGTP [Yin 2016]; 8-iodo-7-deaza-2'-deoxyguanosine [Yin 2016]; 8-iodo-7-deaza-dGTP [Yin 2016]; 8-oxo-dGDP (inhibitory at low-micromolar concentrations) [Yin 2016]; dGTP [Yin 2016]
Ki in Homo sapiens: 0.0000028 mM for 6-(2,3-dichlorophenyl)-N4-methylpyrimidine-2,4-diamine (at pH 7.5 and 37°C) [Yin 2016]; 0.0000617 mM for 8-bromo-7-deaza-dGTP (at pH 7.5 and 37°C) [Yin 2016]; 0.000117 mM for 8-chloro-7-deaza-dGTP (at pH 7.5 and 37°C) [Yin 2016]; 0.000203 mM for (S)-crizotinib (at pH 7.5 and 37°C) [Yin 2016]; 0.000213 mM for 7-deaza-dGTP (at pH 7.5 and 37°C) [Yin 2016]; 0.00065 mM for 7-iodo-7-deaza-dGTP (at pH 7.5 and 37°C) [Yin 2016]
IC50 in Homo sapiens: 0.00001 mM for 6-(2,3-dichlorophenyl)-N4-methylpyrimidine-2,4-diamine (at pH 7.5 and 37°C) [Yin 2016]; 0.00042 mM for 8-iodo-7-deaza-dGTP (at pH 7.5 and 37°C) [Yin 2016]; 0.0005 mM for 8-bromo-7-deaza-dGTP (at pH 7.5 and 37°C) [Yin 2016]; 0.00086 mM for 8-chloro-7-deaza-dGTP (at pH 7.5 and 37°C) [Yin 2016]; 0.001 mM for (S)-crizotinib (at pH 7.5 and 37°C) [Yin 2016]; 0.00157 mM for 7-deaza-dGTP (at pH 7.5 and 37°C) [Yin 2016]; 0.00223 mM for 2-[2-[(6-methoxy-3-methyl-1H-pyrazolo[3,4-b]quinolin-4-yl)amino]ethoxy]ethanol (at pH 7.5 and 37°C) [Yin 2016]; 0.00262 mM for 7-iodo-7-deaza-dGTP (at pH 7.5 and 37°C) [Yin 2016]; 0.01675 mM for 8-bromo-dGTP (at pH 7.5 and 37°C) [Yin 2016]; 0.0448 mM for 8-iodo-7-deaza-2'-deoxyguanosine (at pH 7.5 and 37°C) [Yin 2016]; 1.998 mM for dGTP (at pH 7.5 and 37°C) [Yin 2016]
KM in Homo sapiens: 0.0117 mM for 8-oxo-GDP (in Tris-HCl buffer (pH 8.0), at 37°C) [Takagi 2012]; 0.014 mM for 8-oxo-dGTP (at pH 7.5 and 37°C) [Yin 2016]
kcat in Homo sapiens: 18.9 s-1 for 8-oxo-dGTP (at pH 7.5 and 37°C) [Yin 2016]
Source tissue in Homo sapiens: MCF-10A cell [Gao 2016]; MCF-7 cell [Gao 2016]; MDA-MB-231 cell [Gao 2016]; T-47D cell [Gao 2016]
Cloning in Homo sapiens: expressed in Escherichia coli BL21 cells [Takagi 2012]
Purification in Homo sapiens: HisTrap column chromatography, HiTrap heparin column chromatography, and Mono S column chromatography [Takagi 2012]
Names used in Homo sapiens: MTH1 [Takagi 2012, Gao 2016, Yin 2016]; MutT homologue 1 [Takagi 2012]; NUDT1 [Takagi 2012, Yin 2016]; 8-oxo-dGTPase [Gao 2016]; MutT homolog 1 [Gao 2016]; 8-oxo-2'-deoxyguanosine triphosphatase [Yin 2016]; 8-oxo-dG triphosphatase [Yin 2016]

Protein in Ciona intestinalis: studied in [Yonekura 2010]
Natural substrates and products in Ciona intestinalis: 8-oxo-dGTP + H2O -> 8-oxo-dGMP + diphosphate [Yonekura 2010]; 8-oxo-dGTP + H2O -> 8-oxo-dGMP + diphosphate (the oxidized nucleotide precursors 8-oxo-dGTP is readily incorporated into nascent DNA strands during replication, which would cause base substitution mutations. 8-oxo-dGTP diphosphatase (8-oxo-dGTP diphosphatase) enzyme has the potential to prevent mutations by 8-oxo-dGTP in Ciona intestinalis) [Yonekura 2010]
Substrates and products in Ciona intestinalis: 8-oxo-dGTP + H2O -> 8-oxo-dGMP + diphosphate (the specific activity for 8-oxo-dGTP is greater than that for unoxidized dATP and dGTP) [Yonekura 2010]; in addition the enzyme hydrolyzes all four of the unoxidized nucleoside triphosphates, with a preference for dATP [Yonekura 2010]; no hydrolysis of 2-hydroxy-dATP, 8-oxo-dGDP and 2-oxo-dAMP. The enzyme oxidizes all four unoxidized nucleoside triphosphates with a preference for dATP [Yonekura 2010]
Metals and ions in Ciona intestinalis: Mg2+ (required, optimal activity at 5 mM) [Yonekura 2010]; Mg2+ (5 mM required for optimal activity) [Yonekura 2010]
KM in Ciona intestinalis: 0.0169 mM for 8-oxo-dGTP (pH 9.5, 30°C) [Yonekura 2010]
kcat in Ciona intestinalis: 2.55 s-1 for 8-oxo-dGTP (pH 9.5, 30°C) [Yonekura 2010]
kcat/KM in Ciona intestinalis: 15 mM-1 s-1 for 8-oxo-dGTP (pH 9.5, 30°C) [Yonekura 2010]; 150 mM-1 s-1 for 8-oxo-dGTP (pH 9.5, 30°C) [Yonekura 2010]
Specific activity in Ciona intestinalis: 11.8 µmol/min/mg (pH 9.5, 30°C, 8-oxo-dGTP) [Yonekura 2010]
Function in Ciona intestinalis: physiological function (the oxidized nucleotide precursors 8-oxo-dGTP is readily incorporated into nascent DNA strands during replication, which would cause base substitution mutations. 8-oxo-dGTP diphosphatase (8-oxo-dGTP diphosphatase) enzyme has the potential to prevent mutations by 8-oxo-dGTP in Ciona intestinalis) [Yonekura 2010]
Molecular weight in Ciona intestinalis: 20400 Da (gel filtration) [Yonekura 2010]
pH optimum in Ciona intestinalis: 9.5 [Yonekura 2010]
pH range in Ciona intestinalis: 8.5-10.5 (pH 8.5: about 60% of maximal activity, pH 10.5: about 50% of maximal activity) [Yonekura 2010]
Temperature optimum in Ciona intestinalis: 30 °C [Yonekura 2010]
Temperature range in Ciona intestinalis: 20-38 °C (20°C: about 50% of maximal activity, 38°C: about 80% of maximal activity) [Yonekura 2010]
Cloning in Ciona intestinalis: expression in Escherichia coli CC101 mttT mutant [Yonekura 2010]; expression in Escherichia coli mutT mutant. CiMutT significantly suppressed the mutator activity of Escherichia coli mutT mutant [Yonekura 2010]
Names used in Ciona intestinalis: 7,8-dihydro-8-oxo-dGTP pyrophosphohydrolase [Yonekura 2010]; 8-oxo-dGTP diphosphatase [Yonekura 2010]; CiMutT (CiMutT is a functional homologue of Escherichia coli MutT) [Yonekura 2010]

Protein in Hordeum vulgare subsp. vulgare: F2DYN1 [Tanaka 2015]
Substrates and products in Hordeum vulgare subsp. vulgare: 8-oxo-dGDP + H2O -> 8-oxo-dGMP + phosphate [Tanaka 2015]; enzyme additionally shows Ap4A and guanosine-3',5'-tetraphosphate diphosphohydrolase activities [Tanaka 2015]
Specific activity in Hordeum vulgare subsp. vulgare: 18300 µmol/min/mg (pH 8.0, 37°C) [Tanaka 2015]
Expression in Hordeum vulgare subsp. vulgare: up-regulated (expression is upregulated by drought and UV-C stress) [Tanaka 2015]
Subunits in Hordeum vulgare subsp. vulgare: x * 18800, SDS-PAGE [Tanaka 2015]
Molecular weight in Hordeum vulgare subsp. vulgare: 18800 Da (x * 18800, SDS-PAGE) [Tanaka 2015]
Cloning in Hordeum vulgare subsp. vulgare: expression in Escherichia coli [Tanaka 2015]
Names used in Hordeum vulgare subsp. vulgare: AK369000 [Tanaka 2015]; Nudx12 [Tanaka 2015]

Protein in Arabidopsis thaliana: NUDT1 (Q9CA40) [Jemth 2019]
Substrates and products in Arabidopsis thaliana: 8-oxo-dGTP + H2O -> 8-oxo-dGMP + diphosphate [Jemth 2019]; 8-oxo-GTP + H2O -> 8-oxo-GMP + diphosphate [Jemth 2019]; dATP + H2O -> dAMP + diphosphate [Jemth 2019]; dGTP + H2O -> dGMP + diphosphate [Jemth 2019]; GTP + H2O -> GMP + diphosphate [Jemth 2019]; no activity with ATP, 2-hydroxy-ATP, and 2-hydroxy-dATP [Jemth 2019]
Crystal structure in Arabidopsis thaliana: apoenzyme and in complex with 8-oxo-dGTP [Jemth 2019]
Names used in Arabidopsis thaliana: 8-oxo-dGTP hydrolase [Jemth 2019]; NUDT1 [Jemth 2019]

Protein in Bartonella henselae: mutT (A0A0H3LW43) [Buchko 2011]
Substrates and products in Bartonella henselae: 7,8-dihydro-8-oxo-GTP + H2O -> 7,8-dihydro-8-oxo-GMP + diphosphate [Buchko 2011]
Metals and ions in Bartonella henselae: Mg2+ (the enzyme binds catalytically essential Mg2+) [Buchko 2011]
Thermal stability in Bartonella henselae: 60 °C (the enzyme irreversibly unfolds and precipitates out of solution upon heating, with a melting temperature of 60°C) [Buchko 2011]
Crystal structure in Bartonella henselae: sitting drop vapor diffusion method, using 0.1 M HEPES, pH 7.5, 10% (w/v) PEG 4000, 0.1 M MgCl2 [Buchko 2011]
Cloning in Bartonella henselae: expressed in Escherichia coli BL21(DE3)-R3-pRARE2 cells [Buchko 2011]
Purification in Bartonella henselae: nickel Sepharose column chromatography and Superdex 75 gel filtration [Buchko 2011]
Names used in Bartonella henselae: MutT [Buchko 2011]; Nudix hydrolase [Buchko 2011]

Protein in Mycolicibacterium smegmatis: MSMEG_5148 (A0R2K6) [Singh 2018]
Substrates and products in Mycolicibacterium smegmatis: 5-methyl-dCTP + H2O -> 5-methyl-dCMP + diphosphate [Singh 2018]; 8-oxo-dGTP + H2O -> 8-oxo-dGMP + diphosphate [Singh 2018]; CTP + H2O -> CMP + diphosphate [Singh 2018]; dCTP + H2O -> dCMP + diphosphate [Singh 2018]
Metals and ions in Mycolicibacterium smegmatis: Mg2+ (required) [Singh 2018]
Crystal structure in Mycolicibacterium smegmatis: apoenzyme and its complexes with products (dCMP, CMP and 5-methyl-dCMP) or substrates (dCTP, CTP and 5-methyl-dCTP), using either 0.1 M imidazole pH 6.5, 1.0 M sodium acetate trihydrate (product complexes), 0.2 M ammonium acetate, 0.1 M sodium citrate tribasic dihydrate pH 5.6, 30% (w/v) PEG 4000 (substrate complexes), 0.1 M MES monohydrate pH 6.0, 20% (v/v) Jeffamine M-600 pH 7.0 or 0.2 M ammonium sulfate, 0.1 M sodium cacodylate trihydrate pH 6.5, 30% (w/v) PEG 8000 (apoenzyme) [Singh 2018]
Names used in Mycolicibacterium smegmatis: MutT2 [Singh 2018]

Protein in Mycolicibacterium smegmatis mc(2)155: MSMEG_5148 (A0R2K6) [Singh 2018]
Substrates and products in Mycolicibacterium smegmatis mc(2)155: 5-methyl-dCTP + H2O -> 5-methyl-dCMP + diphosphate [Singh 2018]; 8-oxo-dGTP + H2O -> 8-oxo-dGMP + diphosphate [Singh 2018]; CTP + H2O -> CMP + diphosphate [Singh 2018]; dCTP + H2O -> dCMP + diphosphate [Singh 2018]

Protein in Escherichia coli CC101: studied in [Setoyama 2010]
Natural substrates and products in Escherichia coli CC101: 8-oxo-dGTP + H2O -> 8-oxo-dGMP + diphosphate (MutT molecules are needed for keeping the spontaneous mutation frequency at the normal level. The MutT functions are not needed under anaerobic condition, yet the level of the MutT protein in cell is kept constant, probably for preparing for sudden changes of oxygen pressure) [Setoyama 2010]
Substrates and products in Escherichia coli CC101: 8-oxo-dGTP + H2O -> 8-oxo-dGMP + diphosphate [Setoyama 2010]

References:
[Saraswat 2002] Saraswat, V.; Massiah, M.A.; Lopez, G.; Amzel, L.M.; Mildvan, A.S. Interactions of the products, 8-oxo-dGMP, dGMP, and pyrophosphate with the MutT nucleoside triphosphate pyrophosphohydrolase (2002), Biochemistry, 41, 15566-15577.
[Ito 2005] Ito, R.; Hayakawa, H.; Sekiguchi, M.; Ishibashi, T. Multiple enzyme activities of Escherichia coli MutT protein for sanitization of DNA and RNA precursor pools (2005), Biochemistry, 44, 6670-6674.
[Yonekura 2010] Yonekura, S.; Sanada, U.; Zhang-Akiyama, Q.M. CiMutT, an asidian MutT homologue, has a 7, 8-dihydro-8-oxo-dGTP pyrophosphohydrolase activity responsible for sanitization of oxidized nucleotides in Ciona intestinalis (2010), Genes Genet. Syst., 85, 287-295.
[Fujikawa 1999] Fujikawa, K.; Kamiya, H.; Yakushiji, H.; Fujii, Y.; Nakabeppu, Y.; Kasai, H. The oxidized forms of dATP are substrates for the human MutT homologue, the hMTH1 protein (1999), J. Biol. Chem., 274, 18201-18205.
[Sakai 2002] Sakai, Y.; Furuichi, M.; Takahashi, M.; Mishima, M.; Iwai, S.; Shirakawa, M.; Nakabeppu, Y. A molecular basis for the selective recognition of 2-hydroxy-dATP and 8-oxo-dGTP by human MTH1 (2002), J. Biol. Chem., 277, 8579-8587.
[Nakamura 2010] Nakamura, T.; Meshitsuka, S.; Kitagawa, S.; Abe, N.; Yamada, J.; Ishino, T.; Nakano, H.; Tsuzuki, T.; Doi, T.; Kobayashi, Y.; Fujii, S.; Sekiguchi, M.; Yamagata, Y. Structural and dynamic features of the MutT protein in the recognition of nucleotides with the mutagenic 8-oxoguanine base (2010), J. Biol. Chem., 285, 444-452.
[Higuchi 2011] Higuchi, M.; Fujii, J.; Yonetani, Y.; Kitao, A.; Go, N. Enhanced resolution of molecular recognition to distinguish structurally similar molecules by different conformational responses of a protein upon ligand binding (2011), J. Struct. Biol., 173, 20-28.
[Setoyama 2010] Setoyama, D.; Ito, R.; Takagi, Y.; Sekiguchi, M. Molecular actions of Escherichia coli MutT for control of spontaneous mutagenesis (2010), Mutat. Res., 707, 9-14.
[Maki 1992] Maki, H.; Sekiguchi, M. MutT protein specifically hydrolyses a potent mutagenic substrate for DNA synthesis (1992), Nature, 355, 273-275.
[Ishibashi 2005] Ishibashi, T.; Hayakawa, H.; Ito, R.; Miyazawa, M.; Yamagata, Y.; Sekiguchi, M. Mammalian enzymes for preventing transcriptional errors caused by oxidative damage (2005), Nucleic Acids Res., 33, 3779-3784.
[Taddei 1997] Taddei, F.; Hayakawa, H.; Bouton, M.; Cirinesi, A.; Matic, I.; Sekiguchi, M.; Radman, M. Counteraction by MutT protein of transcriptional errors caused by oxidative damage (1997), Science, 278, 128-130.
[Buchko 2011] Buchko, G.W.; Edwards, T.E.; Abendroth, J.; Arakaki, T.L.; Law, L.; Napuli, A.J.; Hewitt, S.N.; Van Voorhis, W.C.; Stewart, L.J.; Staker, B.L.; Myler, P.J. Structure of a Nudix hydrolase (MutT) in the Mg2+-bound state from Bartonella henselae, the bacterium responsible for cat scratch fever (2011), Acta Crystallogr. Sect. F, 67, 1078-1083.
[Takagi 2012] Takagi, Y.; Setoyama, D.; Ito, R.; Kamiya, H.; Yamagata, Y.; Sekiguchi, M. Human MTH3 (NUDT18) protein hydrolyzes oxidized forms of guanosine and deoxyguanosine diphosphates: comparison with MTH1 and MTH2 (2012), J. Biol. Chem., 287, 21541-21549.
[Tanaka 2015] Tanaka, S.; Kihara, M.; Sugimoto, M. Structure and molecular characterization of barley nudix hydrolase genes (2015), Biosci. Biotechnol. Biochem., 79, 394-401.
[Gao 2016] Gao, T.; Gu, S.; Liu, F.; Li, L.; Wang, Z.; Yang, J.; Li, G. Investigation of MTH1 activity via mismatch-based DNA chain elongation (2016), Anal. Chim. Acta, 905, 66-71 .
[Jemth 2019] Jemth, A.S.; Scaletti, E.; Carter, M.; Helleday, T.; Stenmark, P. Crystal structure and substrate specificity of the 8-oxo-dGTP hydrolase NUDT1 from Arabidopsis thaliana (2019), Biochemistry, 58, 887-899 .
[Hamm 2016] Hamm, M.; McFadden, E.; Ghio, M.; Lindell, M.; Gerien, K.; O'Handley, S. Insights into the substrate specificity of the MutT pyrophosphohydrolase using structural analogues of 8-oxo-2'-deoxyguanosine nucleotide (2016), Bioorg. Med. Chem. Lett., 26, 2014-2017 .
[Yin 2016] Yin, Y.; Sasaki, S.; Taniguchi, Y. Inhibitory effect of 8-halogenated 7-deaza-2-deoxyguanosine triphosphates on human 8-oxo-2'-deoxyguanosine triphosphatase, hMTH1, activities (2016), ChemBioChem, 17, 566-569 .
[Singh 2018] Singh, A.; Mohammad Arif, S.; Biak Sang, P.; Varshney, U.; Vijayan, M. Structural insights into the specificity and catalytic mechanism of mycobacterial nucleotide pool sanitizing enzyme MutT2 (2018), J. Struct. Biol., 204, 449-456 .